# RAB3C
Organism: Homo sapiens
Identifier: Q96E17
Protein name: Ras-related protein Rab-3C

Regulation collected from pathway and interaction resources:
1. RIMS2 (Regulating synaptic membrane exocytosis protein 2) activates RAB3C [HPRD, SIGNOR; PMID 12578829, 31679900]
2. RIMS1 (Regulating synaptic membrane exocytosis protein 1) activates RAB3C [SIGNOR; PMID 31679900]
3. RIMS3 (Regulating synaptic membrane exocytosis protein 3) activates RAB3C [SIGNOR; PMID 31679900]

Intercellular roles and location: intracellular, plasma membrane